Organism: Saccharomyces cerevisiae S288C
Source: YHTP2008, clusters from affinity purification and mass spectrometry

Subunits:
- ELC1
- RAD7

Related known complex: NEF4 complex

Complex: High-throughput cluster 353